# TIM23(sort) subcomplex (TIMM17B, TIMM23), mitochondrial

Organism: Homo sapiens
Source: CORUM
Cell line: HEK293T cells; HeLa cells; Huh7 cells
Purification: coimmunoprecipitation
Reference: PMID 24315374

The translocase TIM23 is responsible for importing two-thirds of the mitochondrial proteome across the inner mitochondrial membrane into the mitochondrial matrix. TIM17A and TIM17B are expressed ubiquitously in mammals, however they demonstrate tissue-specific expression profiles with TIM17A enriched in the brain and TIM17B enriched in skeletal muscle. No functional differences between Tim17A and Tim17B are currently known. Tim17A and Tim17B co-immunopurify with Tim23 in mitochondria.

Subunits (2):
- TIMM17B (translocase of inner mitochondrial membrane 17B): Mitochondrial import inner membrane translocase subunit Tim17-B
- TIMM23 (translocase of inner mitochondrial membrane 23): Mitochondrial import inner membrane translocase subunit Tim23

Synonyms: TIM17B-TIM23 complex, mitochondrial
Functions: mitochondrion; mitochondrial inner membrane; TIM23 mitochondrial import inner membrane translocase complex; protein targeting to mitochondrion; mitochondrial transport; response to stress; protein import into mitochondrial matrix; protein insertion into mitochondrial inner membrane; protein transmembrane transport; inner mitochondrial membrane protein complex
